MNXR204554: reaction in the MetaNetX namespace

Reaction: Dextran 40, 1,6-alpha-D-Glucan (MNXM1563946) + 40 H2O (WATER) = 40 maltose
Not balanced or not checked.

The same reaction in each source database:
- VMH DEXTRAN40e: 40 Water + Dextran 40, 1,6-alpha-D-Glucan => 40 Maltose
- VMH DEXTRAN40epp: 40 Water + Dextran 40, 1,6-alpha-D-Glucan => 40 Maltose
